Pathway: chlorophyll biosynthesis (light-independent)
Organism: Prochlorococcus marinus (strain NATL2A)

Class: Porphyrin-containing compound metabolism

Member: Light-independent protochlorophyllide reductase subunit B, gene chlB (PMN2A_1874), UniProt Q46GN4, EC 1.3.7.7
  chlorophyllide a + oxidized 2[4Fe-4S]-[ferredoxin] + 2 ADP + 2 phosphate = protochlorophyllide a + reduced 2[4Fe-4S]-[ferredoxin] + 2 ATP + 2 H2O [RHEA:28202]
  Cofactors: [4Fe-4S] cluster
  Evidence for the pathway: by sequence model
Member: Light-independent protochlorophyllide reductase iron-sulfur ATP-binding protein, gene chlL (PMN2A_1872), UniProt Q46GN6, EC 1.3.7.7
  chlorophyllide a + oxidized 2[4Fe-4S]-[ferredoxin] + 2 ADP + 2 phosphate = protochlorophyllide a + reduced 2[4Fe-4S]-[ferredoxin] + 2 ATP + 2 H2O [RHEA:28202]
  Cofactors: [4Fe-4S] cluster
  Evidence for the pathway: by sequence model
Member: Light-independent protochlorophyllide reductase subunit N, gene chlN (PMN2A_1873), UniProt Q46GN5, EC 1.3.7.7
  chlorophyllide a + oxidized 2[4Fe-4S]-[ferredoxin] + 2 ADP + 2 phosphate = protochlorophyllide a + reduced 2[4Fe-4S]-[ferredoxin] + 2 ATP + 2 H2O [RHEA:28202]
  Cofactors: [4Fe-4S] cluster
  Function: Component of the dark-operative protochlorophyllide reductase (DPOR) that uses Mg-ATP and reduced ferredoxin to reduce ring D of protochlorophyllide (Pchlide) to form chlorophyllide a (Chlide). This reaction is light-independent. The NB-protein (ChlN-ChlB) is the catalytic component of the complex.
  Evidence for the pathway: by sequence model
